# Caldesmon phosphate
KEGG compound C01022

Reactions
- ATP + Caldesmon <=> ADP + Caldesmon phosphate (R02884, EC 2.7.11.17)
- Caldesmon phosphate + H2O <=> Caldesmon + Orthophosphate (R02885, EC 3.1.3.55)

Comment
- Generic compound in reaction hierarchy

Cross-references
- PubChem: 4267
